Relations of Homo sapiens SEMA4D in Comparative Toxicogenomics Database, through Pathway Commons
This database curates links between chemicals and genes. Its gene-to-gene pairs are inferred by rule, often only because both genes are linked to the same chemical, so the cited papers may not show a direct effect.

SEMA4D has its expression controlled by NOG [PMID 27188386]; TGFB1 [PMID 30165855].
SEMA4D is affected by 17beta-estradiol [PMID 20660070, 30165855]; 2-methylcholine [PMID 21179406]; Arsenic [PMID 32525701]; CGP 52608 [PMID 28238834]; Copper [PMID 20971185]; FR900359 [PMID 37730182]; Lactic Acid [PMID 30851411]; S-(1,2-dichlorovinyl)-L-cysteine [PMID 35811015]; aflatoxin B1 [PMID 30157460]; all-trans-retinoic acid [PMID 33167477]; amiodarone [PMID 19774075]; arsenite(3-) [PMID 23974009]; atrazine [PMID 18585445]; benzo[a]pyrene [PMID 27901495, 30157460]; benzo[e]pyrene [PMID 30157460]; butanal [PMID 26079696]; carbamazepine [PMID 25979313]; cisplatin [PMID 19561079]; dorsomorphin [PMID 27188386]; doxorubicin [PMID 29803840]; hydrogen peroxide [PMID 18951874]; lipopolysaccharide [PMID 35811015]; lycorine [PMID 23376478]; methapyrilene [PMID 30157460]; nickel atom [PMID 24768652, 25583101].
SEMA4D is affected by nickel sulfate [PMID 22714537]; ozone [PMID 35430440]; phenylmercury acetate [PMID 26272509, 27188386]; potassium chromate [PMID 22714537]; progesterone [PMID 20660070]; sunitinib [PMID 31533062]; temozolomide [PMID 31758290]; trichostatin A [PMID 24935251, 26272509, 27188386]; tungsten molecular entity [PMID 28666766]; valproic acid [PMID 29154799]; vorinostat [PMID 27188386].
SEMA4D is in a complex with RORA.